EC 3.4.24.3: microbial collagenase (BRENDA) (part 5 of 7)
Reaction: Digestion of native collagen in the triple helical region at -/-Gly bonds. With synthetic peptides, a preference is shown for Gly at P3 and P1', Pro and Ala at P2 and P2', and hydroxyproline, Ala or Arg at P3'

Ki (continued):
- 0.0041 mM for N-(2-chlorobenzyl)-N-[(2,5-dichlorophenyl)sulfonyl]-L-alanine (pH 7.5, 25°C); Hathewaya histolytica [Scozzafava 2000]
- 0.0041 mM for N-(2-chlorobenzyl)-N-[[(4-methylphenyl)sulfonyl]carbamoyl]-L-alanine (pH 7.5, 25°C); Hathewaya histolytica [Scozzafava 2000]
- 0.0042 mM for 2-(benzyl[[(3,4-dichlorophenyl)amino]carbonyl]amino)-3-methylbutanoic acid (pH 7.5, 25°C); Hathewaya histolytica [Supuran 2000a]
- 0.0045 mM for 2-[benzyl[(3-carboxyphenyl)sulfonyl]amino]-3-methylbutanoic acid (pH 7.5, 25°C); Hathewaya histolytica [Supuran 2000a]
- 0.0045 mM for 3-[benzyl-(1-carboxy-ethyl)-sulfamoyl]-benzoic acid (pH 7.5, 25°C); Hathewaya histolytica [Supuran 2000b]
- 0.0047 mM for 2-[benzyl[(2,5-dichlorophenyl)sulfonyl]amino]propanoic acid (pH 7.5, 25°C); Hathewaya histolytica [Supuran 2000b]
- 0.0048 mM for 2-(benzyl[[(3,4-dichlorophenyl)amino]carbonyl]amino)propanoic acid (pH 7.5, 25°C); Hathewaya histolytica [Supuran 2000b]
- 0.0049 mM for N-(2-chlorobenzyl)-N-[(2-nitrophenyl)sulfonyl]-L-alanine (pH 7.5, 25°C); Hathewaya histolytica [Scozzafava 2000]
- 0.005 mM for 2-[benzyl[(4-nitrophenyl)sulfonyl]amino]-3-methylbutanoic acid (pH 7.5, 25°C); Hathewaya histolytica [Supuran 2000a]
- 0.005 mM for N-(2-chlorobenzyl)-N-(naphthalen-1-ylcarbamoyl)-L-alanine (pH 7.5, 25°C); Hathewaya histolytica [Scozzafava 2000]
- 0.005 mM for N-(2-chlorobenzyl)-N-[(3-nitrophenyl)sulfonyl]-L-alanine (pH 7.5, 25°C); Hathewaya histolytica [Scozzafava 2000]
- 0.0051 mM for 2-[benzyl[(1-naphthylamino)carbonyl]amino]propanoic acid (pH 7.5, 25°C); Hathewaya histolytica [Supuran 2000b]
- 0.0051 mM for 2-[benzyl[(3-nitrophenyl)sulfonyl]amino]-3-methylbutanoic acid (pH 7.5, 25°C); Hathewaya histolytica [Supuran 2000a]
- 0.0051 mM for N-(2-chlorobenzyl)-N-[(4-nitrophenyl)sulfonyl]-L-alanine (pH 7.5, 25°C); Hathewaya histolytica [Scozzafava 2000]
- 0.0052 mM for 2-[benzyl[(3-nitrophenyl)sulfonyl]amino]propanoic acid (pH 7.5, 25°C); Hathewaya histolytica [Supuran 2000b]
- 0.0052 mM for N-(2-chlorobenzyl)-N-[(trichloromethyl)sulfonyl]-L-alanine (pH 7.5, 25°C); Hathewaya histolytica [Scozzafava 2000]
- 0.0053 mM for 2-[benzyl[(2-nitrophenyl)sulfonyl]amino]-3-methylbutanoic acid (pH 7.5, 25°C); Hathewaya histolytica [Supuran 2000a]
- 0.0055 mM for 2-[benzyl[(4-nitrophenyl)sulfonyl]amino]propanoic acid (pH 7.5, 25°C); Hathewaya histolytica [Supuran 2000b]
- 0.0055 mM for 2-[benzyl[(trichloromethyl)sulfonyl]amino]propanoic acid (pH 7.5, 25°C); Hathewaya histolytica [Supuran 2000b]
- 0.0055 mM for N-(2-chlorobenzyl)-N-[(2,4-difluorophenyl)carbamoyl]-L-alanine (pH 7.5, 25°C); Hathewaya histolytica [Scozzafava 2000]
- 0.0056 mM for 2-(1-benzyl-3-naphthalen-1-yl-ureido)-3-methyl-butyric acid (pH 7.5, 25°C); Hathewaya histolytica [Supuran 2000a]
- 0.0056 mM for 2-[benzyl[(trichloromethyl)sulfonyl]amino]-3-methylbutanoic acid (pH 7.5, 25°C); Hathewaya histolytica [Supuran 2000a]
- 0.0058 mM for N-(2-chlorobenzyl)-N-[(3,4-dichlorophenyl)carbamoyl]-L-alanine (pH 7.5, 25°C); Hathewaya histolytica [Scozzafava 2000]
- 0.0059 mM for 2-[benzyl[(2-nitrophenyl)sulfonyl]amino]propanoic acid (pH 7.5, 25°C); Hathewaya histolytica [Supuran 2000b]
- 0.006 mM for 2-[benzyl[(4-nitrophenyl)thio]amino]-3-methylbutanoic acid (pH 7.5, 25°C); Hathewaya histolytica [Supuran 2000a]
- 0.006 mM for 2-[benzyl[(4-nitrophenyl)thio]amino]propanoic acid (pH 7.5, 25°C); Hathewaya histolytica [Supuran 2000b]
- 0.006 mM for N-(2-chlorobenzyl)-N-[(4-methoxyphenyl)sulfonyl]-L-alanine (pH 7.5, 25°C); Hathewaya histolytica [Scozzafava 2000]
- 0.0061 mM for 2-[benzyl[(2,4,6-trimethylphenyl)sulfonyl]amino]-3-methylbutanoic acid (pH 7.5, 25°C); Hathewaya histolytica [Supuran 2000a]
- 0.0062 mM for 2-[[[4-(methoxy)phenyl]sulfonyl](benzyl)amino]propanoic acid (pH 7.5, 25°C); Hathewaya histolytica [Supuran 2000b]
- 0.0062 mM for 2-[benzyl[(2-nitrophenyl)thio]amino]-3-methylbutanoic acid (pH 7.5, 25°C); Hathewaya histolytica [Supuran 2000a]
- 0.0063 mM for 2-[benzyl[(3-nitrophenyl)thio]amino]propanoic acid (pH 7.5, 25°C); Hathewaya histolytica [Supuran 2000b]
- 0.0063 mM for 2-[benzyl[(4-methoxyphenyl)sulfonyl]amino]-3-methylbutanoic acid (pH 7.5, 25°C); Hathewaya histolytica [Supuran 2000a]
- 0.0064 mM for 2-[benzyl([[(4-chlorophenyl)sulfonyl]amino]carbonyl)amino]propanoic acid (pH 7.5, 25°C); Hathewaya histolytica [Supuran 2000b]
- 0.0068 mM for 2-[[[2,4,6-(tripropyl)phenyl]sulfonyl](benzyl)amino]propanoic acid (pH 7.5, 25°C); Hathewaya histolytica [Supuran 2000b]
- 0.0068 mM for N-(2-chlorobenzyl)-N-[(2,4,6-trimethylphenyl)sulfonyl]-L-alanine (pH 7.5, 25°C); Hathewaya histolytica [Scozzafava 2000]
- 0.0068 mM for N-(2-chlorobenzyl)-N-[(4-chlorophenyl)carbamoyl]-L-alanine (pH 7.5, 25°C); Hathewaya histolytica [Scozzafava 2000]
- 0.0069 mM for 2-[benzyl([[(4-chlorophenyl)sulfonyl]amino]carbonyl)amino]-3-methylbutanoic acid (pH 7.5, 25°C); Hathewaya histolytica [Supuran 2000a]
- 0.007 mM for 2-[benzyl([[(4-methylphenyl)sulfonyl]amino]carbonyl)amino]-3-methylbutanoic acid (pH 7.5, 25°C); Hathewaya histolytica [Supuran 2000a]
- 0.007 mM for 2-[benzyl[(2,4-dinitrophenyl)thio]amino]-3-methylbutanoic acid (pH 7.5, 25°C); Hathewaya histolytica [Supuran 2000a]
- 0.0071 mM for 2-[benzyl([[(4-methylphenyl)sulfonyl]amino]carbonyl)amino]propanoic acid (pH 7.5, 25°C); Hathewaya histolytica [Supuran 2000b]
- 0.0071 mM for 2-[benzyl[(2,4-dinitrophenyl)thio]amino]propanoic acid (pH 7.5, 25°C); Hathewaya histolytica [Supuran 2000b]
- 0.0073 mM for 2-(benzyl[[(2,4-difluorophenyl)amino]carbonyl]amino)propanoic acid (pH 7.5, 25°C); Hathewaya histolytica [Supuran 2000b]
- 0.0074 mM for 2-(benzyl[[(2,4-difluorophenyl)amino]carbonyl]amino)-3-methylbutanoic acid (pH 7.5, 25°C); Hathewaya histolytica [Supuran 2000a]
- 0.0074 mM for N-(2-chlorobenzyl)-N-[(4-fluorophenyl)carbamoyl]-L-alanine (pH 7.5, 25°C); Hathewaya histolytica [Scozzafava 2000]
- 0.0075 mM for 2-[benzyl([[(4-fluorophenyl)sulfonyl]amino]carbonyl)amino]-3-methylbutanoic acid (pH 7.5, 25°C); Hathewaya histolytica [Supuran 2000a]
- 0.0076 mM for N-(2-chlorobenzyl)-N-[(3-chlorophenyl)carbamoyl]-L-alanine (pH 7.5, 25°C); Hathewaya histolytica [Scozzafava 2000]
- 0.008 mM for 2-[benzyl([[(2-methylphenyl)sulfonyl]amino]carbonyl)amino]-3-methylbutanoic acid (pH 7.5, 25°C); Hathewaya histolytica [Supuran 2000a]
- 0.0082 mM for 2-[benzyl([[(4-fluorophenyl)sulfonyl]amino]carbonyl)amino]propanoic acid (pH 7.5, 25°C); Hathewaya histolytica [Supuran 2000b]
- 0.0083 mM for 2-(benzyl[[(4-chlorophenyl)amino]carbonyl]amino)-3-methylbutanoic acid (pH 7.5, 25°C); Hathewaya histolytica [Supuran 2000a]
- 0.0088 mM for 2-(benzyl[[(4-chlorphenyl)amino]carbonyl]amino)propanoic acid (pH 7.5, 25°C); Hathewaya histolytica [Supuran 2000b]
- 0.009 mM for 2-[benzyl([[(2-methylphenyl)sulfonyl]amino]carbonyl)amino]propanoic acid (pH 7.5, 25°C); Hathewaya histolytica [Supuran 2000b]
- 0.0091 mM for 2-(benzyl[[(4-fluorophenyl)amino]carbonyl]amino)-3-methylbutanoic acid (pH 7.5, 25°C); Hathewaya histolytica [Supuran 2000a]
- 0.01 mM for 2-(benzyl[[(3-chlorophenyl)amino]carbonyl]amino)-3-methylbutanoic acid (pH 7.5, 25°C); Hathewaya histolytica [Supuran 2000a]
- 0.01 mM for 2-(benzyl[[(4-fluorophenyl)amino]carbonyl]amino)propanoic acid (pH 7.5, 25°C); Hathewaya histolytica [Supuran 2000b]
- 0.01 mM for 2-[benzyl[(4-bromophenyl)sulfonyl]amino]-3-methylbutanoic acid (pH 7.5, 25°C); Hathewaya histolytica [Supuran 2000a]
- 0.01 mM for 2-[benzyl[(4-iodophenyl)sulfonyl]amino]-3-methylbutanoic acid (pH 7.5, 25°C); Hathewaya histolytica [Supuran 2000a]
- 0.01 mM for 2-[benzyl[(4-iodophenyl)sulfonyl]amino]propanoic acid (pH 7.5, 25°C); Hathewaya histolytica [Supuran 2000b]
- 0.01 mM for N-(2-chlorobenzyl)-N-[(4-bromophenyl)sulfonyl]-L-alanine (pH 7.5, 25°C); Hathewaya histolytica [Scozzafava 2000]
- 0.01 mM for N-(2-chlorobenzyl)-N-[(4-iodophenyl)sulfonyl]-L-alanine (pH 7.5, 25°C); Hathewaya histolytica [Scozzafava 2000]
- 0.011 mM for 2-(benzyl[[(3-chlorphenyl)amino]carbonyl]amino)propanoic acid (pH 7.5, 25°C); Hathewaya histolytica [Supuran 2000b]
- 0.011 mM for 2-[benzyl[(4-bromophenyl)sulfonyl]amino]propanoic acid (pH 7.5, 25°C); Hathewaya histolytica [Supuran 2000b]
- 0.011 mM for 2-[benzyl[(4-chlorophenyl)sulfonyl]amino]-3-methylbutanoic acid (pH 7.5, 25°C); Hathewaya histolytica [Supuran 2000a]
- 0.012 mM for 2-[benzyl[(4-fluorophenyl)sulfonyl]amino]-3-methylbutanoic acid (pH 7.5, 25°C); Hathewaya histolytica [Supuran 2000a]
- 0.012 mM for N-(2-chlorobenzyl)-N-[(4-fluorophenyl)sulfonyl]-L-alanine (pH 7.5, 25°C); Hathewaya histolytica [Scozzafava 2000]
- 0.013 mM for 2-[benzyl[(4-chlorophenyl)sulfonyl]amino]propanoic acid (pH 7.5, 25°C); Hathewaya histolytica [Supuran 2000b]
- 0.013 mM for 2-[benzyl[(4-fluorophenyl)sulfonyl]amino]propanoic acid (pH 7.5, 25°C); Hathewaya histolytica [Supuran 2000b]
- 0.013 mM for N-(2-chlorobenzyl)-N-[(4-chlorophenyl)sulfonyl]-L-alanine (pH 7.5, 25°C); Hathewaya histolytica [Scozzafava 2000]
- 0.015 mM for 2-[benzyl(benzylsulfonyl)amino]-3-methylbutanoic acid (pH 7.5, 25°C); Hathewaya histolytica [Supuran 2000a]
- 0.015 mM for 2-[benzyl[(4-methylphenyl)sulfonyl]amino]-3-methylbutanoic acid (pH 7.5, 25°C); Hathewaya histolytica [Supuran 2000a]
- 0.016 mM for 2-[benzyl[(4-methylphenyl)sulfonyl]amino]propanoic acid (pH 7.5, 25°C); Hathewaya histolytica [Supuran 2000b]
- 0.016 mM for i-C5H11-PO(OH)-Gly-Pro-Ala (pH 7.5, 25°C); Hathewaya histolytica [Supuran 2000a, Supuran 2000b]
- 0.016 mM for N-(benzylsulfonyl)-N-(2-chlorobenzyl)-L-alanine (pH 7.5, 25°C); Hathewaya histolytica [Scozzafava 2000]
- 0.017 mM for 2-[benzyl(benzylsulfonyl)amino]propanoic acid (pH 7.5, 25°C); Hathewaya histolytica [Supuran 2000b]
- 0.018 mM for 2-[benzyl(methylsulfonyl)amino]-3-methylbutanoic acid (pH 7.5, 25°C); Hathewaya histolytica [Supuran 2000a]
- 0.018 mM for N-(2-chlorobenzyl)-N-[(4-methylphenyl)sulfonyl]-L-alanine (pH 7.5, 25°C); Hathewaya histolytica [Scozzafava 2000]
- 0.02 mM for 2-[benzyl(methylsulfonyl)amino]propanoic acid (pH 7.5, 25°C); Hathewaya histolytica [Supuran 2000b]
- 0.02 mM for 2-[benzyl(phenylsulfonyl)amino]-3-methylbutanoic acid (pH 7.5, 25°C); Hathewaya histolytica [Supuran 2000a]
- 0.02 mM for Tannic acid (pH 7.5, 25°C); Hathewaya histolytica [Krishnamoorthy 2011]
- 0.021 mM for N-(2-chlorobenzyl)-N-(methylsulfonyl)-L-alanine (pH 7.5, 25°C); Hathewaya histolytica [Scozzafava 2000]
- 0.022 mM for 2-[benzyl(phenylsulfonyl)amino]propanoic acid (pH 7.5, 25°C); Hathewaya histolytica [Supuran 2000b]
- 0.024 mM for N-(2-chlorobenzyl)-N-(phenylsulfonyl)-L-alanine (pH 7.5, 25°C); Hathewaya histolytica [Scozzafava 2000]
- 0.04 mM for 2-[benzyl[(dimethylamino)sulfonyl]amino]propanoic acid (pH 7.5, 25°C); Hathewaya histolytica [Supuran 2000b]
- 0.04 mM for N-(2-chlorobenzyl)-N-(dimethylsulfamoyl)-L-alanine (pH 7.5, 25°C); Hathewaya histolytica [Scozzafava 2000]
- 0.041 mM for 2-[benzyl[(dimethylamino)sulfonyl]amino]-3-methylbutanoic acid (pH 7.5, 25°C); Hathewaya histolytica [Supuran 2000a]
- 0.34 mM for p-O2NC6H4CH2CH2PO(OH)Gly-Pro-2-aminohexanoic acid (pH 7.5, 25°C); Hathewaya histolytica [Supuran 2000a]
- 0.34 mM for Pro6-Gly-Pro-Gly (pH 7.5, 25°C); Hathewaya histolytica [Supuran 2000b]

IC50:
- 0.025 mM for 1,10-phenanthroline (isoform ColH with N-terminal His6-tag, pH 7.5, 25°C); Hathewaya histolytica [Eckhard 2009]
- 0.03 mM for heptadecanoic acid (IC50: 0.03 mM); Hathewaya histolytica [Rennert 2002]
- 0.03 mM for stearic acid (IC50: 0.03 mM); Hathewaya histolytica [Rennert 2002]
- 0.035 mM for cabozantinib (IC50: 0.035 mM); Hathewaya histolytica [Rennert 2002]
- 0.04 mM for 1,10-phenanthroline (isoform ColT with N-terminal His6-tag, pH 7.5, 25°C); Clostridium tetani [Eckhard 2009]
- 0.055 mM for 1,10-phenanthroline (wild-type ColH, pH 7.5, 25°C); Hathewaya histolytica [Eckhard 2009]
- 0.1 mM for 1,10-phenanthroline (isoform ColG with N-terminal His6-tag, pH 7.5, 25°C); Hathewaya histolytica [Eckhard 2009]
- 0.125 mM for pentadecanoic acid (IC50: 0.125 mM); Hathewaya histolytica [Rennert 2002]
- 0.15 mM for 1,10-phenanthroline (wild-type ColG, pH 7.5, 25°C); Hathewaya histolytica [Eckhard 2009]
- 0.15 mM for 1,10-phenanthroline (wild-type ColT, pH 7.5, 25°C); Clostridium tetani [Eckhard 2009]
- 0.27 mM for myristic acid (IC50: 0.27 mM); Hathewaya histolytica [Rennert 2002]
- 0.375 mM for linoleic acid (IC50: 0.375 mM); Hathewaya histolytica [Rennert 2002]
- 0.405 mM for palmitoleic acid (IC50: 0.405 mM); Hathewaya histolytica [Rennert 2002]
- 0.415 mM for erucic acid (IC50: 0.415 mM); Hathewaya histolytica [Rennert 2002]
- 0.46 mM for linolenic acid (IC50: 0.46 mM); Hathewaya histolytica [Rennert 2002]
- 0.46 mM for oleic acid (IC50: 0.46 mM); Hathewaya histolytica [Rennert 2002]
- 0.5 mM (no inhibition by lauric acid, behenic acid, docosahexaenoic acid and eicosapentaenoic acid. IC50 above 0.5 mM: arachidic acid and gamma-linolenic acid); Hathewaya histolytica [Rennert 2002]

KM:
- 0.269 mM for furylacryloyl-Leu-Gly-Pro-Ala (wild-type ColH, pH 7.5, 25°C); Hathewaya histolytica [Eckhard 2009]
- 0.425 mM for furylacryloyl-Leu-Gly-Pro-Ala (isoform ColH with N-terminal His6-tag, pH 7.5, 25°C); Hathewaya histolytica [Eckhard 2009]
- 0.555 mM for N-[3-(2-furyl) acryloyl]-L-Leu-Gly-L-Pro-L-Ala (pH 7.5, 25°C); Hathewaya histolytica [Krishnamoorthy 2011]
- 0.71 mM for Carbobenzoxy-Gly-Pro-Gly-Gly-Pro-Ala; Hathewaya histolytica [Soru 1972]
- 0.84 mM for furylacryloyl-Leu-Gly-Pro-Ala (wild-type ColG, pH 7.5, 25°C); Hathewaya histolytica [Eckhard 2009]
- 0.97 mM for furylacryloyl-Leu-Gly-Pro-Ala (wild-type ColT, pH 7.5, 25°C); Clostridium tetani [Eckhard 2009]
- 1.06 mM for 2-furanacryloyl-Leu-Gly-Pro-Ala; Vibrio parahaemolyticus [Yu 1999]
- 1.24 mM for furylacryloyl-Leu-Gly-Pro-Ala (isoform ColT with N-terminal His6-tag, pH 7.5, 25°C); Clostridium tetani [Eckhard 2009]
- 1.26 mM for furylacryloyl-Leu-Gly-Pro-Ala (isoform ColG with N-terminal His6-tag, pH 7.5, 25°C); Hathewaya histolytica [Eckhard 2009]

kcat:
- 0.092 s-1 for furylacryloyl-Leu-Gly-Pro-Ala (isoform ColG with N-terminal His6-tag, pH 7.5, 25°C); Hathewaya histolytica [Eckhard 2009]
- 0.11 s-1 for furylacryloyl-Leu-Gly-Pro-Ala (wild-type ColG, pH 7.5, 25°C); Hathewaya histolytica [Eckhard 2009]
- 13.6 s-1 for furylacryloyl-Leu-Gly-Pro-Ala (isoform ColH with N-terminal His6-tag, pH 7.5, 25°C); Hathewaya histolytica [Eckhard 2009]
- 15.9 s-1 for furylacryloyl-Leu-Gly-Pro-Ala (wild-type ColH, pH 7.5, 25°C); Hathewaya histolytica [Eckhard 2009]
- 3.65 s-1 for furylacryloyl-Leu-Gly-Pro-Ala (isoform ColT with N-terminal His6-tag, pH 7.5, 25°C); Clostridium tetani [Eckhard 2009]
- 7.24 s-1 for furylacryloyl-Leu-Gly-Pro-Ala (wild-type ColT, pH 7.5, 25°C); Clostridium tetani [Eckhard 2009]

Specific activity:
- collagen-binding analysis, assay method, the three nonionic detergents, Triton X-100, Tween 20, and Tween 60, are ineffective for the release of the collagenolytic protease from collagen, overview; Geobacillus sp. [Itoi 2006]
- 7.02 µmol/min/mg; Cytophaga sp. [Sasagawa 1993]

Function:
- development of a collagen-like polypeptide-based bone formation system consisting of poly(Pro-Hyp-Gly)10, which mimics the triple helical conformation of collagen, and basic fibroblast growth factor (bFGF) fused to the polycystic kidney disease (PKD) domain and collagen-binding domain (CBD) of Clostridium histolyticum collagenase. The synthetic construct structure is more thermostable (retains structure at up to 80°C) than the native pepsin-soluble bovine type I collagen (loses structure at 50°C). The combination of the collagen binding bFGF fusion protein (bFGF-PKD-CBD) with poly(Pro-Hyp-Gly)10 induces greater bone formation compared to bFGF alone in mice bone fracture models; Hathewaya histolytica [Sekiguchi 2016]
- mechanism of action of collagenase clostridium histolyticum for clinical application. Residues Glu446 and Glu451 of the S3 segment are responsible for the catalysis through interaction with the residues of His linked to Zn2+, forming two triads Glu446-His419-Zn2+ and Glu451-His415-Zn2+, which play a critical role in the catalytic mechanism of ColH; Hathewaya histolytica [Rafael 2016]
- mechanism of action of collagenase clostridium histolyticum for clinical application. The action of ColG is done in intermediate areas of the collagen triple helix. Structure-function relationship, overview; Hathewaya histolytica [Rafael 2016]
- prior to collagenolysis, ColG follows a two-step mechanism similar to MMPs, in which unrolling collagen (micro)fibrils and unwinding the triple-helical collagen are prerequisites for cleavage. Construction a full-length structural model of ColG, collagenase G can switch between opened and closed states. In the closed state, the triple-helical collagen acts as a source of attraction between both domains of the collagenase module (the activator and the peptidase domain). ColG collagenolysis mechanism, overview; Hathewaya histolytica [Duarte 2016]
- the S1 domain is the catalytic segment containing the sequence HEXXH, a group of amino acids that constitute the catalytic center. The S3 domain is the segment where the collagen-binding takes place. The S2a and S2b segments are the segments between domains. Enzyme domain structure, overview; Hathewaya histolytica [Rafael 2016]
- evolution (clases of collagenases, overview); Hathewaya histolytica [Rafael 2016]
- evolution (classes of collagenases, overview); Hathewaya histolytica [Rafael 2016]
- evolution (phylogenetic analysis and tree, the enzyme belongs to the peptidase family M9, M09.001. Collagenases structure comparisons, overview. Collagenases structure comparisons, overview. Bacterial collagenases are less specific than those from animal origin. For animal collagenases, the degradation of native triple helical collagen (or water-insoluble native collagen) is crucially dependent on the collagen type and the species of origin. At the contrary, bacterial collagenases can degrade both water-soluble denatured collagens and water-insoluble native molecules); Vibrio parahaemolyticus [Duarte 2016]
- evolution (phylogenetic analysis and tree, the enzyme belongs to the peptidase family M9, M09.003. Collagenases structure comparisons, overview. Collagenases structure comparisons, overview. Bacterial collagenases are less specific than those from animal origin. For animal collagenases, the degradation of native triple helical collagen (or water-insoluble native collagen) is crucially dependent on the collagen type and the species of origin. At the contrary, bacterial collagenases can degrade both water-soluble denatured collagens and water-insoluble native molecules); Bacillus cereus [Duarte 2016]
- evolution (phylogenetic analysis and tree, the enzyme belongs to the peptidase family M9, M09.004. Collagenases structure comparisons, overview. Collagenases structure comparisons, overview. Bacterial collagenases are less specific than those from animal origin. For animal collagenases, the degradation of native triple helical collagen (or water-insoluble native collagen) is crucially dependent on the collagen type and the species of origin. At the contrary, bacterial collagenases can degrade both water-soluble denatured collagens and water-insoluble native molecules); Vibrio cholerae serotype O1, Vibrio parahaemolyticus RIMD 2210633 [Duarte 2016]
- evolution (phylogenetic analysis and tree, the enzyme belongs to the peptidase family M9, subfamily M9A, M09.001. Collagenases structure comparisons, overview. Bacterial collagenases are less specific than those from animal origin. For animal collagenases, the degradation of native triple helical collagen (or water-insoluble native collagen) is crucially dependent on the collagen type and the species of origin. At the contrary, bacterial collagenases can degrade both water-soluble denatured collagens and water-insoluble native molecules); Vibrio alginolyticus [Duarte 2016]
- evolution (phylogenetic analysis and tree, the enzyme belongs to the peptidase family M9, subfamily M9A, M09.004. Collagenases structure comparisons, overview. Collagenases structure comparisons, overview. Bacterial collagenases are less specific than those from animal origin. For animal collagenases, the degradation of native triple helical collagen (or water-insoluble native collagen) is crucially dependent on the collagen type and the species of origin. At the contrary, bacterial collagenases can degrade both water-soluble denatured collagens and water-insoluble native molecules); Vibrio mimicus [Duarte 2016]
- evolution (phylogenetic analysis and tree, the enzyme belongs to the peptidase family M9, subfamily M9B, M09.002. Collagenases structure comparisons, overview. Bacterial collagenases are less specific than those from animal origin. For animal collagenases, the degradation of native triple helical collagen (or water-insoluble native collagen) is crucially dependent on the collagen type and the species of origin. At the contrary, bacterial collagenases can degrade both water-soluble denatured collagens and water-insoluble native molecules); Hathewaya histolytica [Duarte 2016]
- evolution (phylogenetic analysis and tree, the enzyme belongs to the peptidase family M9, subfamily M9B, M09.002. Collagenases structure comparisons, overview. Collagenases structure comparisons, overview. Bacterial collagenases are less specific than those from animal origin. For animal collagenases, the degradation of native triple helical collagen (or water-insoluble native collagen) is crucially dependent on the collagen type and the species of origin. At the contrary, bacterial collagenases can degrade both water-soluble denatured collagens and water-insoluble native molecules); Clostridium perfringens [Duarte 2016]
- evolution (phylogenetic analysis and tree, the enzyme belongs to the peptidase family M9, subfamily M9B, M09.003. Collagenases structure comparisons, overview. Bacterial collagenases are less specific than those from animal origin. For animal collagenases, the degradation of native triple helical collagen (or water-insoluble native collagen) is crucially dependent on the collagen type and the species of origin. At the contrary, bacterial collagenases can degrade both water-soluble denatured collagens and water-insoluble native molecules); Hathewaya histolytica [Duarte 2016]
- malfunction (a Clostridium perfringens null-mutant of colA is still able to cause disease); Clostridium perfringens [Duarte 2016]
- physiological function (ColB is an important virulence factor required for Bacillis thuringiensis infecting Caenorhabditis elegans. The enzyme highly important for destruction of the intestine thereby facilitates the adaptation and colonization of Bacillus thuringiensis in Caenorhabditis elegans); Bacillus thuringiensis [Peng 2016]
- physiological function (collagenases (class I and class II clostridial collagenases expressed by colG and colH genes, respectively) are able to digest both type I and type III collagen, acting in a complementary and synergistic manner); Hathewaya histolytica [Duarte 2016]
- physiological function (the bacterial collagenase affects the extracellular matrix (ECM) in the lungs of C57BL/6 mice. Mechanical loading increases the effects of enzyme activity characterized by an irreversible decline in stiffness and tissue deterioration. Physiological levels of mechanical forces are capable of modifying the activity of collagenase, a key remodeling enzyme of the ECM. Role of collagen degradation in general tissue remodeling and disease progression, overview); Hathewaya histolytica [Yi 2016]
- physiological function (the collagenase A produced by Clostridium perfringens seems to be involved in tissue necrosis); Clostridium perfringens [Duarte 2016]
- physiological function (the enzyme is involved in collagen degradation. Type I collagenase ColG acts on the N-terminal level of the triple helix of collagen. This first step is followed by the loosening of the C-terminal structure of the enzyme converting the collagen as a gelatinase and degradation of the interstitial collagen obtaining little oligopeptides); Hathewaya histolytica [Rafael 2016]
- physiological function (the enzyme is involved in collagen degradation. Type II collagenase ColH acts inside of the collagen triple helix molecule. This first step is followed by the loosening of the C-terminal structure of the enzyme converting the collagen as a gelatinase and degradation of the interstitial collagen obtaining little oligopeptides); Hathewaya histolytica [Rafael 2016]

Expression:
- up-regulated (ColB expression is highly induced and regulated by the global activator PlcR); Bacillus thuringiensis [Peng 2016]
- up-regulated (colB exhibits a relatively stable low level expression. In the host condition, the expression of colB is continuously increased from the exponential phase to the later stationary phase. During the midexponential and stationary phases, colB exhibits significantly higher transcription levels in the host than in the LB condition, increasing by 121.5fold and 458.9fold respectively. Together, the expression and transcription analyses confirms that high levels of colB expression are induced in Bacillus thuringiensis in the intestine of infected Caenorhabditis elegans); Bacillus thuringiensis [Peng 2016]

Localisation:
- intimately associated with the cell but released during autolysis; Prevotella melaninogenica [Gibbons 1961]
- extracellular; Hathewaya histolytica, Streptomyces sp., Vibrio alginolyticus [Bicsak 1985, Chakraborty 1986, Hare 1983, Rafael 2016]
- extracellular (the enzyme is secreted); Geobacillus sp. [Itoi 2006]

Source tissue:
- commercial preparation; Hathewaya histolytica [Toledano 2007, Yi 2016, Velmurugan 2015]
- commercial preparation (crude mixture of 1.2 U/mg); Hathewaya histolytica [Metzmacher 2007]
- culture filtrate; Hathewaya histolytica, Prevotella melaninogenica [Bond 1984b, Gibbons 1961]
- culture medium; Hathewaya histolytica, Pseudoalteromonas mariniglutinosa, Vibrio sp. [Bicsak 1985, Emoed 1981, Hanada 1973, Merkel 1978]

Post-translational modification:
- no modification (C1: no carbohydrate); Hathewaya histolytica [Sugasawara 1984]
- no modification (carbohydrate not detected); Streptomyces sp. [Endo 1987]
- side-chain modification (glycoprotein); Pseudoalteromonas mariniglutinosa [Hanada 1973]

References:
[Bicsak 1985] Bicsak, T.A.; Harper, E. Purification of nonspecific protease-free collagenase from Clostridium histolyticum (1985), Anal. Biochem., 145, 286-291.
[Sugasawara 1984] Sugasawara, R.; Harper, E. Purification and characterization of three forms of collagenase from Clostridium histolyticum (1984), Biochemistry, 23, 5175-5181.
[Soru 1972] Soru, E.; Zaharia, O. Clostridium histolyticum collagenase. II. Partial characterization (1972), Enzymologia, 43, 45-55.
[Bond 1984b] Bond, M.D.; van Wart, H.E. Purification and separation of individual collagenases of Clostridium histolyticum using red dye ligand chromatography (1984), Biochemistry, 23, 3077-3085.
[Emoed 1981] Emoed, I.; Tong, N.T.; Keil, B. Chemical characterization of the homogeneous collagenase from Clostridium histolyticum (1981), Biochim. Biophys. Acta, 659, 283-291.
[Hanada 1973] Hanada, K.; Mizutani, T.; Yamagishi, M.; Tsuji, H.; Misaki, T.; Sawada, J. The isolation of collagenase and its enzymological and physico-chemical proterties (1973), Agric. Biol. Chem., 37, 1771-1781.
[Gibbons 1961] Gibbons, R.J.; MacDonald, J.B. Degradation of collagenous substrates by Bacteroides melaninogenicus (1961), J. Bacteriol., 81, 614-621.
[Merkel 1978] Merkel, J.R.; Dreisbach, J.H. Purification and characterization of a marine bacterial collagenase (1978), Biochemistry, 17, 2857-2863.
[Chakraborty 1986] Chakraborty, R.; Chandra, A.L. Purification and characterization of a streptomycete collagenase (1986), J. Appl. Bacteriol., 61, 331-337.
[Endo 1987] Endo, A.; Murakawa, S.; Shimizu, H.; Shiraishi, Y. Purification and properties of collagenase from a Streptomyces species (1987), J. Biochem., 102, 163-170.
[Hare 1983] Hare, P.; Scott-Burden, T.; Woods, D.R. Characterization of extracellular alkaline proteases and collagenase induction in Vibrio alginolyticus (1983), J. Gen. Microbiol., 129, 1141-1147.
[Yu 1999] Yu, M.S.; Lee, C.Y. Expression and characterization of the prtV gene encoding a collagenase from Vibrio parahaemolyticus in Escherichia coli (1999), Microbiology, 145, 143-150.
[Sasagawa 1993] Sasagawa, Y.; Kamio, Y.; Matsubara, Y.; Matsubara, Y.; Suzuki, K.; Kojima, H.; Izaki, K. Purification and properties of collagenase from Cytophaga sp. L43-1 strain (1993), Biosci. Biotechnol. Biochem., 57, 1894-1898.
[Scozzafava 2000] Scozzafava, A.; Supuran, C.T. Protease inhibitors. Part 8. Synthesis of potent Clostridium histolyticum collagenase inhibitors incorporating sulfonylated L-alanine hydroxamate moieties (2000), Bioorg. Med. Chem., 8, 637-645.
[Supuran 2000a] Supuran, C.T.; Scozzafava, A. Protease inhibitors. Part 7 Inhibition of Clostridium histolyticum collagenase with sulfonylated derivatives of l-valine hydroxamate (2000), Eur. J. Pharm. Sci., 10, 67-76.
[Supuran 2000b] Supuran, C.T.; Briganti, F.; Mincione, G.; Scozzafava, A. Protease inhibitors: synthesis of L-alanine hydroxamate sulfonylated derivatives as inhibitors of Clostridium histolyticum collagenase (2000), J. Enzyme Inhib., 15, 111-128.
[Rennert 2002] Rennert, B.; Melzig, M.F. Free fatty acids inhibit the activity of Clostridium histolyticum collagenase and human neutrophil elastase (2002), Planta Med., 68, 767-769.
[Itoi 2006] Itoi, Y.; Horinaka, M.; Tsujimoto, Y.; Matsui, H.; Watanabe, K. Characteristic features in the structure and collagen-binding ability of a thermophilic collagenolytic protease from the thermophile Geobacillus collagenovorans MO-1 (2006), J. Bacteriol., 188, 6572-6579.
[Toledano 2007] Toledano, M.; Osorio, R.; Osorio, E.; Aguilera, F.S.; Yamauti, M.; Pashley, D.H.; Tay, F. Effect of bacterial collagenase on resin-dentin bonds degradation (2007), J. Mater. Sci. Mater. Med., 18, 2355-2361.
[Metzmacher 2007] Metzmacher, I.; Ruth, P.; Abel, M.; Friess, W. In vitro binding of matrix metalloproteinase-2 (MMP-2), MMP-9, and bacterial collagenase on collagenous wound dressings (2007), Wound Repair Regen., 15, 549-555.
[Eckhard 2009] Eckhard, U.; Schoenauer, E.; Ducka, P.; Briza, P.; Nuess, D.; Brandstetter, H. Biochemical characterization of the catalytic domains of three different clostridial collagenases (2009), Biol. Chem., 390, 11-18.
[Krishnamoorthy 2011] Krishnamoorthy, G.; Sehgal, P.K.; Mandal, A.B.; Sadulla, S. Studies on collagen-tannic acid-collagenase ternary system: Inhibition of collagenase against collagenolytic degradation of extracellular matrix component of collagen (2011), J. Enzyme Inhib. Med. Chem., 27, 451-457.
[Duarte 2016] Duarte, A.; Correia, A.; Esteves, A. Bacterial collagenases - a review (2016), Crit. Rev. Microbiol., 42, 106-126 .
[Peng 2016] Peng, D.; Lin, J.; Huang, Q.; Zheng, W.; Liu, G.; Zheng, J.; Zhu, L.; Sun, M. A novel metalloproteinase virulence factor is involved in Bacillus thuringiensis pathogenesis in nematodes and insects (2016), Environ. Microbiol., 18, 846-862 .
[Rafael 2016] Rafael, S.; Diego, G.; Javier, C. Mechanism of action of collagenase clostridium histolyticum for clinical application (2016), Eur. J. Clin. Pharmacol., 18, 263-272 .
[Yi 2016] Yi, E.; Sato, S.; Takahashi, A.; Parameswaran, H.; Blute, T.A.; Bartolak-Suki, E.; Suki, B. Mechanical forces accelerate collagen digestion by bacterial collagenase in lung tissue strips (2016), Front. Physiol., 7, 287 .
[Sekiguchi 2016] Sekiguchi, H.; Uchida, K.; Inoue, G.; Matsushita, O.; Saito, W.; Aikawa, J.; Tanaka, K.; Fujimaki, H.; Miyagi, M.; Takaso, M. Acceleration of bone formation during fracture healing by poly(pro-hyp-gly)10 and basic fibroblast growth factor containing polycystic kidney disease and collagen-binding domains from Clostridium histolyticum collagenase (2016), J. Biomed. Mater. Res. A, 104, 1372-1378 .
[Velmurugan 2015] Velmurugan, P.; Jonnalagadda, R.R.; Nair, B.U. Engineering D-amino acid containing collagen like peptide at the cleavage site of Clostridium histolyticum collagenase for its inhibition (2015), PLoS ONE, 10, e0124398 .